CBX5 (chromobox homolog 5)
Signalling relations curated in SPIKE. Organism: Homo sapiens.

- Member of: PML-NB  (complex); HP1 (family)
- Upstream: E2F1 activates (+) CBX5 by transcription regulation. CDTYPE:UNKNOWN_TRANSITION
CELLDESIGNER_TYPE: TRANSCRIPTIONGenerated from Curie catalysis cre918 and reaction (re918) [Calzone 2008, PMID 18319725]
- Upstream: E2F4 activates (+) CBX5 by transcription regulation. CDTYPE:UNKNOWN_TRANSITION
CELLDESIGNER_TYPE: TRANSCRIPTIONGenerated from Curie catalysis cre1096 and reaction () [Calzone 2008, PMID 18319725]
- Upstream: E2F6 inhibits (-) CBX5 by transcription regulation. Generated from Curie catalysis cre996 and reaction () [Oberley 2003, PMID 12909625] [Calzone 2008, PMID 18319725]
- Interacts with: INCENP (Y2H) [PMID 17145710]; LBR (IP) [PMID 8663349, 16189514]; RPSA (IP) [PMID 16189514]; MBD1 (IP) [PMID 12711603, 16713569]; ELOA2 (IP) [PMID 16189514, 16713569]; H3 [PMID 20210320]; H3C2 [PMID 16415788]; XRCC6 (IP) [PMID 16189514]; SMC2 (Y2H) [PMID 16847100, 17145710]; SUV39H1 (IP) [PMID 12711603, 16189514]; CBX3 (IP) [PMID 16713569]; SP100 (IP) [PMID 16189514]; PRR14 (Y2H) [PMID 16189514, 17145710]; TRIM28 (Y2H) [PMID 10330177, 17145710]; CHAF1A (IP) [PMID 10549285]